EC 3.2.1.152: mannosylglycoprotein endo-beta-mannosidase

Reaction catalysed:
- Hydrolysis of the alpha-D-mannosyl-(1->6)-beta-D-mannosyl-(1->4)-N-acetyl-beta-D-glucosaminyl-(1->4)-N-acetyl-beta-D-glucosaminyl sequence of glycoprotein to alpha-D-mannosyl-(1->6)-D-mannose and N-acetyl-beta-D-glucosaminyl-(1->4)-N-acetyl-beta-D-glucosaminyl sequences
Other names: endo-beta-mannosidase
Comments:
- The substrate group is a substituent on N-4 of an asparagine residue in the glycoprotein.
- The mannose residue at the non-reducing end of the sequence may carry further alpha-D-mannosyl groups on O-3 or O-6, but such a substituent on O-3 of the beta-D-mannosyl group prevents the action of the enzyme.
- The enzyme was obtained from the lily, Lilium longiflorum.
Class: Hydrolases (EC 3.-.-.-) > Glycosylases (EC 3.2.-.-) > Glycosidases, i.e. enzymes hydrolyzing O- and S-glycosyl compounds (EC 3.2.1.-)

Swiss-Prot proteins (2 in 2 organisms):
- Arabidopsis thaliana (Mouse-ear cress): EBM (Q75W54)
- Lilium longiflorum (Trumpet lily): EBM (Q5H7P5)
